A KEGG ortholog group

## Functional classification
  KEGG Orthology (KO) > Not Included in Pathway or Brite > Unclassified: genetic information processing > Replication and repair

This ortholog is regulatory protein RepA.
KEGG ortholog K07505
Symbol: repA

## Cross-references
  COG: COG3598
